RHEA:64692: isobutanol + NAD(+) = 2-methylpropanal + NADH + H(+)

Left side:
- isobutanol: CHEBI:46645; formula C4H10O, charge 0; SMILES CC(C)CO
- NAD(+) [NAD(1−)]: CHEBI:57540; formula C21H26N7O14P2, charge -1; SMILES NC(=O)c1ccc[n+]([C@@H]2O[C@H](COP(=O)([O-])OP(=O)([O-])OC[C@H]3O[C@@H](n4cnc5c(N)ncnc54)[C@H](O)[C@@H]3O)[C@@H](O)[C@H]2O)c1
Right side:
- 2-methylpropanal [isobutyraldehyde]: CHEBI:48943; formula C4H8O, charge 0; SMILES CC(C)C=O
- NADH [NADH(2−)]: CHEBI:57945; formula C21H27N7O14P2, charge -2; SMILES NC(=O)C1=CN([C@@H]2O[C@H](COP(=O)([O-])OP(=O)([O-])OC[C@H]3O[C@@H](n4cnc5c(N)ncnc54)[C@H](O)[C@@H]3O)[C@@H](O)[C@H]2O)C=CC1
- H(+) [hydron]: CHEBI:15378; formula H, charge 1; SMILES [H+]
Reaction SMILES (left to right): CC(C)CO.NC(=O)C1=CC=C[N+]([C@@H]2O[C@H](COP(=O)([O-])OP(=O)([O-])OC[C@H]3O[C@@H](N4C=NC5=C4N=CN=C5N)[C@H](O)[C@@H]3O)[C@@H](O)[C@H]2O)=C1>>[H]C(=O)C(C)C.NC(=O)C1=CN([C@@H]2O[C@H](COP(=O)([O-])OP(=O)([O-])OC[C@H]3O[C@@H](N4C=NC5=C4N=CN=C5N)[C@H](O)[C@@H]3O)[C@@H](O)[C@H]2O)C=CC1.[H+]
Status: approved, chemically balanced.
Gene Ontology function: GO:0004022 alcohol dehydrogenase (NAD+) activity
Cross-references: MetaCyc RXN-7657
Specific form of: a primary alcohol + NAD(+) = an aldehyde + NADH + H(+) (RHEA:10736)

Enzymes curated in Swiss-Prot (9 proteins, 6 organisms):
- Homo sapiens (Human): ADH1B, Alcohol dehydrogenase 1B (P00325; physiological direction left-to-right; experimental; PMID:2738060); ADH1C, Alcohol dehydrogenase 1C (P00326; physiological direction left-to-right; experimental; PMID:2738060); ADH1A, Alcohol dehydrogenase 1A (P07327; physiological direction left-to-right; experimental; PMID:2738060)
- Macaca mulatta (Rhesus macaque): ADH1A, Alcohol dehydrogenase 1A (P28469; physiological direction left-to-right; experimental; PMID:1618764)
- Saccharomyces cerevisiae (strain ATCC 204508 / S288c) (Baker's yeast): ADH1, Alcohol dehydrogenase 1 (P00330; physiological direction left-to-right; experimental; PMID:8463307)
- Pan troglodytes (Chimpanzee): ADH1B, Alcohol dehydrogenase 1B (Q5R1W2; physiological direction left-to-right; by similarity)
- Papio hamadryas (Hamadryas baboon): ADH1C, Alcohol dehydrogenase 1C (O97959; physiological direction left-to-right; by similarity); ADH1B, Alcohol dehydrogenase 1B (P14139; physiological direction left-to-right; by similarity)
- Pongo abelii (Sumatran orangutan) (Pongo pygmaeus abelii): ADH1A, Alcohol dehydrogenase 1A (Q5RBP7; physiological direction left-to-right; by similarity)

Literature: PMID:9660191
